RUNDC3B: innate immunity interactions
Curated in InnateDB. Organism: Homo sapiens.

- RUNDC3B interacts with EGR1 (physical association; RUNDC3B dna). chromatin immunoprecipitation assay, prostate cancer cell line, PMID 19032775